MNXR187331: reaction in the MetaNetX namespace

Reaction: (S)-nicotine (MNXM727560) + Reduced flavin (MNXM728242) + O2 (MNXM735438) = Flavin (MNXM729101) + 2'-Hydroxynicotine (MNXM9739) + H2O (WATER)
Not balanced or not checked.
Compounds:
- (S)-nicotine (MNXM727560; chebi:59806), C10H15N2, charge 1, SMILES C[NH+]1CCC[C@H]1C1=CN=CC=C1
- Reduced flavin (MNXM728242; seedM:cpd21035), C12H11N4O2*, charge 0, SMILES [*]N1C2=CC(C)=C(C)C=C2NC2C(=O)NC(=O)N=C21
- O2 (MNXM735438; chebi:15379), O2, charge 0, SMILES O=O
- Flavin (MNXM729101; seedM:cpd11630), C12H9N4O2*, charge 0, SMILES [*]N1C2=CC(C)=C(C)C=C2N=C2C(=O)NC(=O)N=C21
- 2'-Hydroxynicotine (MNXM9739; chebi:173488), C10H14N2O, charge 0, SMILES CN1CCC[C@@]1(O)C1=CC=CN=C1
- H2O (WATER; mnx:WATER), H2O, charge 0, SMILES [H]O[H]

The same reaction in each source database:
- ModelSEED rxn47212: O2 + Nicotine + Reduced flavin = H2O + H+ + Flavin + 2'-hydroxynicotine
